A KEGG ortholog group

[Pathways]
Base excision repair (map03410)

[Functional classification]
KEGG Orthology (KO) > Brite Hierarchies > Protein families: genetic information processing > DNA repair and recombination proteins
DNA repair and recombination proteins > Eukaryotic type > SSBR (single strand breaks repair) > BER (base exicision repair) > DNA glycosylases
DNA repair and recombination proteins > Prokaryotic type > SSBR (single strand breaks repair) > BER (base exicision repair) > DNA glycosylases

This ortholog is single-strand selective monofunctional uracil DNA glycosylase.
KEGG ortholog K10800
Symbol: SMUG1
EC: 3.2.2.-

[Genes in model organisms]
Homo sapiens (human): SMUG1
Mus musculus (house mouse): Smug1
Drosophila melanogaster (fruit fly): Smug
Rattus norvegicus (rat): Smug1
Danio rerio (zebrafish): smug1

[Cross-references]
GO: 0017065

[References]
Haushalter KA et al. Identification of a new uracil-DNA glycosylase family by expression cloning using synthetic inhibitors. Curr Biol 9:174-85 (1999) doi:10.1016/S0960-9822(99)80087-6
Masaoka A et al. Mammalian 5-formyluracil-DNA glycosylase. 2. Role of SMUG1 uracil-DNA glycosylase in repair of 5-formyluracil and other oxidized and deaminated base lesions. Biochemistry 42:5003-12 (2003) doi:10.1021/bi0273213
